Organism: Salmonella schwarzengrund (strain CVM19633)

Sub-pathway: ADP-L-glycero-beta-D-manno-heptose from D-glycero-beta-D-manno-heptose 7-phosphate
Step 1 of 4: Bifunctional protein HldE, gene hldE (SeSA_A3390), UniProt B4TVT4, EC 2.7.1.167, 2.7.7.70
  D-glycero-beta-D-manno-heptose 7-phosphate + ATP = D-glycero-beta-D-manno-heptose 1,7-bisphosphate + ADP + H(+) [RHEA:27473]
  D-glycero-beta-D-manno-heptose 1-phosphate + ATP + H(+) = ADP-D-glycero-beta-D-manno-heptose + diphosphate [RHEA:27465]
  Function: Catalyzes the phosphorylation of D-glycero-D-manno-heptose 7-phosphate at the C-1 position to selectively form D-glycero-beta-D-manno-heptose-1,7-bisphosphate.
  Function: Catalyzes the ADP transfer from ATP to D-glycero-beta-D-manno-heptose 1-phosphate, yielding ADP-D-glycero-beta-D-manno-heptose.
  Evidence for the pathway: by sequence model
Step 3 of 4: Bifunctional protein HldE, gene hldE (SeSA_A3390), UniProt B4TVT4, EC 2.7.1.167, 2.7.7.70
  D-glycero-beta-D-manno-heptose 7-phosphate + ATP = D-glycero-beta-D-manno-heptose 1,7-bisphosphate + ADP + H(+) [RHEA:27473]
  D-glycero-beta-D-manno-heptose 1-phosphate + ATP + H(+) = ADP-D-glycero-beta-D-manno-heptose + diphosphate [RHEA:27465]
  Evidence for the pathway: by sequence model
Step 4 of 4: ADP-L-glycero-D-manno-heptose-6-epimerase, gene hldD (SeSA_A3909), UniProt B4TZW1, EC 5.1.3.20
  ADP-D-glycero-beta-D-manno-heptose = ADP-L-glycero-beta-D-manno-heptose [RHEA:17577]
  Cofactors: NADP(+)
  Function: Catalyzes the interconversion between ADP-D-glycero-beta-D-manno-heptose and ADP-L-glycero-beta-D-manno-heptose via an epimerization at carbon 6 of the heptose.
  Evidence for the pathway: by sequence model

Pathway: ADP-L-glycero-beta-D-manno-heptose biosynthesis (nucleotide-sugar biosynthesis) in Salmonella schwarzengrund (strain CVM19633).
